RPLP1: pathway-derived functional interactions
Reactome functional interaction network. Organism: Homo sapiens.

RPLP1 acts on [catalysis, same complex, shared input] EEF1A1.
RPLP1 acts on [catalysis] EIF2S1, EIF2S2, EIF2S3.
RPLP1 acts on and is acted on by [catalysis, same complex, shared input] FAU, RPL10, RPL10A, RPL11, RPL12, RPL13, RPL13A, RPL14, RPL15, RPL17, RPL18, RPL18A, RPL19, RPL21, RPL22, RPL23, RPL23A, RPL24, RPL26, RPL27, RPL27A, RPL28, RPL29, RPL3, RPL30, RPL31, RPL32, RPL34, RPL35, RPL35A, RPL36, RPL36A, RPL37, RPL37A, RPL38, RPL39, RPL4, RPL41, RPL5, RPL6, RPL7, RPL7A, RPL8, RPL9, RPLP0, RPLP2, RPS10, RPS11, RPS12, RPS13, RPS14, RPS15, RPS15A, RPS16, RPS17, RPS18, RPS19, RPS2, RPS20, RPS21, RPS23, RPS24, RPS25, RPS26, RPS27, RPS27A, RPS28, RPS29, RPS3, RPS3A, RPS4X, RPS4Y1, RPS5, RPS6, RPS7, RPS8, RPS9, RPSA, UBA52.
RPLP1 is acted on by [activation] DNAJC3, GRSF1.
RPLP1 is acted on by [catalysis, same complex, shared input] SECISBP2.
RPLP1 is acted on by [catalysis] SEC11A, SEC11C, SPCS1, SPCS2, SPCS3.
RPLP1 is functionally linked, without direction, to [same complex, shared input] CASC3, DDOST, EEFSEC, EIF4A3, EIF4G1, EIF5B, ETF1, GSPT1, GSPT2, IMPACT, MAGOH, MAGOHB, NCBP1, NCBP2, PABPC1, PPP2CA, PPP2R1A, PPP2R2A, RBM8A, RNPS1, RPN1, RPN2, SEC61B, SEC61G, SMG1, SMG5, SMG6, SMG7, SMG8, SMG9, SRP14, SRP19, SRP54, SRP68, SRP72, SRP9, SRPRA, SRPRB, SSR1, SSR2, SSR3, SSR4, TRAM1, UPF1, UPF2, UPF3A, UPF3B.
RPLP1 is functionally linked, without direction, to [same complex] EIF2AK4, GCN1.
RPLP1 is functionally linked, without direction, to [shared input] DCP1A, EEF2, EIF1AX, PNRC2.